flavin biosynthesis in Yersinia pestis CO92
Subsystem of iPC815, a genome-scale metabolic model of Yersinia pestis CO92. It holds 1 reaction.

reaction | equation | compartment | EC | gene rule | PMID
PMDPHT: Pyrimidine phosphatase | 5-Amino-6-(5'-phosphoribitylamino)uracil + H2O -> 4-(1-D-Ribitylamino)-5-aminouracil + Phosphate | cytosol | 3.1.3.104, 3.1.3.- | - | -